Ephrin-B cleavage and signaling
“non-SH2/PDZ reverse signaling by ephrins”. Ira O. Daar. Semin Cell Dev Biol. ;23(1):65-74. PMC3288889, F5

Ephrin-B cleavage and signaling. A) Upon bind the EphB receptor, ephrin-B may be proteolytically processed by MMPs and presenilin 1/-gamma secretase to release a C-terminal fragment. The free fragment may translocate to the nucleus to perform a yet unknown function, or possibly the fragment binds to the Src kinase and inhibits its association with inhibitory kinase Csk, and allows Src autophosphorylation. Src, in turn, phosphorylates ephrin-B2, which can recruit certain signaling partners, such as Grb4, leading to functional effects. B) Unliganded ephrin-Bs may be cleaved by ADAM13 leading to an increase in canonical Wnt signaling through the cognate EphB receptor. Upon binding to the EphB receptor, ephrin-Bs may be resistant to ADAM13 cleavage, thus activating non-canonical Wnt/PCP pathway (not pictured) at the expense of Wnt/beta-catenin signaling.

Possible Homo sapiens genes, matched automatically to the figure's text: CSK, SRC, CTNNB1
Possible Mus musculus genes, matched automatically to the figure's text: Csk, Src, Ctnnb1
